Organism: Drosophila melanogaster

Receptors in cell-cell communication lists:
Egfr (Epidermal growth factor receptor): listed by FlyPhoneDB, FlyPhoneDB2; EGFR signaling pathway; high rank; annotation

Ligand: spi
Protein name: Protein spitz